Acetate metabolic process 1 (Mouse)
GO-CAM causal activity model. Organism: Mus musculus.
Gene products: Aspa, Nat8l, Slc13a3

Activities:
1. L-aspartate N-acetyltransferase activity, enabled by Nat8l [mutant phenotype: PMID 24155240]
   occurs in: mitochondrial matrix (part of neuron) [PMID 24155240]
   output: acetate [PMID 24155240]
   part of: acetate metabolic process (primary output acetate) [PMID 28077719]
   provides input for step 2 (carboxylic acid transmembrane transporter activity)
2. carboxylic acid transmembrane transporter activity
   ends in: cytosol (part of neuron)
   part of: carboxylic acid transport (part of acetate metabolic process (primary output acetate))
   primary input: N-acetyl-L-aspartic acid
   starts from: mitochondrial matrix (part of neuron)
   provides input for step 3 (carboxylic acid transmembrane transporter activity)
3. carboxylic acid transmembrane transporter activity
   ends in: extracellular region
   part of: carboxylic acid transport (part of acetate metabolic process (primary output acetate))
   primary input: N-acetyl-L-aspartic acid
   starts from: cytosol (part of neuron)
   provides input for step 4 (Slc13a3 organic acid:sodium symporter activity)
4. organic acid:sodium symporter activity, enabled by Slc13a3 [sequence orthology: PMID 15836629]
   ends in: cytosol (part of oligodendrocyte) [PMID 15836629]
   occurs in: plasma membrane (part of oligodendrocyte) [PMID 15836629]
   part of: carboxylic acid transport (part of acetate metabolic process (primary output acetate)) [PMID 15836629]
   primary input: N-acetyl-L-aspartic acid [PMID 15836629]
   starts from: extracellular region [PMID 15836629]
   provides input for step 5 (Aspa aspartoacylase activity)
5. aspartoacylase activity, enabled by Aspa [direct assay: PMID 12706335]
   occurs in: cytosol (part of oligodendrocyte) [PMID 12706335]
   part of: acetate metabolic process (primary output acetate) [PMID 28077719]